# CSK-PAG1 complex

Organism: Homo sapiens
Source: CORUM
Cell line: Jurkat T cells
Purification: anti tag coimmunoprecipitation
Reference: PMID 11390365

In resting peripheral T cells, Csk is constitutively present in lipid rafts through an interaction with the Csk SH2-binding protein, PAG1. Upon triggering of the T cell antigen receptor (TCR), PAG1 is rapidly dephosphorylated leading to dissociation of Csk from lipid rafts.

Subunits (2):
- CSK (C-terminal Src kinase): Tyrosine-protein kinase CSK
- PAG1 (phosphoprotein membrane anchor with glycosphingolipid microdomains 1): Phosphoprotein associated with glycosphingolipid-enriched microdomains 1

Functions: T cell activation; membrane raft
